Negative regulation of Raf-1/MEK/ERK signaling by miR-202
MicroRNA-202 inhibits endometrial stromal cell migration and invasion by suppressing the K-Ras/Raf1/MEK/ERK signaling pathway. Di Zhang, et al. Int J Mol Med. 2020 Dec;46(6):2078-2088. PMC7595674, Figure 7

Overview of the negative regulation of Raf-1/MEK/ERK signaling by miR-202. miR-202 expression is downregulated during endometriosis, which then upregulates the expression of its target gene K-Ras, thereby activating the Raf-1/MEK/ERK pathway and to promote the ESC invasiveness. ESCs, endometrial stromal cells isolated from ectopic endometriosis tissues; miR, microRNA.

Possible Homo sapiens genes, matched automatically to the figure's text: RAF1, MAP2K1, MAP2K2, MAPK3, MAPK1
